EC 3.3.2.6: leukotriene-A4 hydrolase (BRENDA) (part 2 of 7)
Reaction: leukotriene A4 + H2O = leukotriene B4

Kull, F.; Ohlson, E.; Haeggstrom, J.Z. Cloning and characterization of a bifunctional leukotriene A4 hydrolase from Saccharomyces cerevisiae (1999), J. Biol. Chem., 274, 34683-34690.
Organisms: Caenorhabditis elegans, Homo sapiens, Saccharomyces cerevisiae
Reaction and mechanism: leukotriene A4 + H2O = leukotriene B4 (bifunctional enzyme acting as an epoxide hydrolase and also as an aminopeptidase) [Homo sapiens, Saccharomyces cerevisiae]
Natural substrates and products: leukotriene A4 + H2O -> leukotriene B4 [Homo sapiens]
Substrates and products: L-leucine-4-nitroanilide + H2O -> L-leucine + 4-nitroaniline [Homo sapiens, Saccharomyces cerevisiae]; leukotriene A4 + H2O -> (5S,6S)-dihydroxy-7,9-trans-11,14-cis-eicosatetraenoic acid (product: i.e. DHETE) [Saccharomyces cerevisiae]
Metals and ions: Zinc (zinc protein) [Homo sapiens, Saccharomyces cerevisiae]
Activators (+): leukotriene A4 (stimulates strong aminopeptidase activity via lipid binding site) [Saccharomyces cerevisiae]
Inhibitors (-): bestatin [Homo sapiens]; bestatin (aminopeptidase activity, leukotriene A4 competes partially) [Saccharomyces cerevisiae]; hydroxamic acid (aminopeptidase activity) [Saccharomyces cerevisiae]; leukotriene A4 (leukotriene A4 binds covalently to Tyr378 and blocks epoxide hydrolase and aminopeptidase activities) [Homo sapiens]; leukotriene A4 (inhibits epoxid hydrolase activity and stimulates peptidase activity) [Saccharomyces cerevisiae]; thioamine [Homo sapiens]; thioamine (aminopeptidase activity, leukotriene A4 restores) [Saccharomyces cerevisiae]
KM: 0.15 mM for L-leucine-4-nitroanilide (pH 7.5, 22°C) [Homo sapiens]; 1.5 mM for L-leucine-4-nitroanilide (pH 7.5, 22°C) [Saccharomyces cerevisiae]; 2 mM for L-leucine-4-nitroanilide (pH 7.5, 22°C, enzyme stimulated by leukotriene A4) [Saccharomyces cerevisiae]
kcat: 0.35 s-1 for L-leucine-4-nitroanilide (pH 7.5, 22°C) [Homo sapiens]; 0.63 s-1 for L-leucine-4-nitroanilide (pH 7.5, 22°C) [Saccharomyces cerevisiae]; 5.2 s-1 for L-leucine-4-nitroanilide (pH 7.5, 22°C, enzyme stimulated by leukotriene A4) [Saccharomyces cerevisiae]
Subunits: x * 72000, SDS-PAGE [Saccharomyces cerevisiae]
Molecular weight: 72000 Da (x * 72000, SDS-PAGE) [Saccharomyces cerevisiae]
pH optimum: 7.3 [Saccharomyces cerevisiae]
Cloning: expression in Escherichia coli and in Sf9 cells, using the baculovirus system [Saccharomyces cerevisiae]
Purification: recombinant enzyme [Saccharomyces cerevisiae]
Application: medicine (the enzyme catalyses the hydrolysis of leukotriene A4 into the proinflammatory substance leukotriene B4) [Homo sapiens]

Andberg, M.; Wetterholm, A.; Medina, J.F.; Haeggstrom, J.Z. Leukotriene A4 hydrolase: a critical role of glutamic acid-296 for the binding of bestatin (2000), Biochem. J., 345, 621-625.
Organisms: Mus musculus
Substrates and products: leukotriene A4 + H2O -> leukotriene B4
Metals and ions: Zinc (zinc protein)
Inhibitors (-): 2-oxo-3-amino carboxylic esters (comparison of inhibition of mutant and wild-type enzymes); bestatin (comparison of inhibition of mutant and wild-type enzymes, mechanism); hydroxamic acid (comparison of inhibition of mutant and wild-type enzymes); thioamine (comparison of inhibition of mutant and wild-type enzymes)
Ki: 0.0007 mM for bestatin (pH 7.9, 22°C, wild-type enzyme); 0.021 mM for bestatin (pH 7.9, 22°C, mutant E296Q)
KM: 0.001-0.005 mM for leukotriene A4 (pH 7.9, 22°C, mutant E296D); 0.005 mM for leukotriene A4 (pH 7.9, 22°C, wild-type enzyme); 0.005 mM for leukotriene A4 (pH 7.9, 22°C, mutant E296N); 0.011 mM for leukotriene A4 (pH 7.9, 22°C, mutant E296Q)
kcat: 0.9 s-1 for leukotriene A4 (pH 7.9, 22°C, wild-type enzyme); 1.4 s-1 for leukotriene A4 (pH 7.9, 22°C, mutant E296Q)
Specific activity: 0.31 µmol/min/mg (mutant E296N); 0.49 µmol/min/mg (mutant E296D)
Variants: E296D (decrease of inhibitor potency of bestatin in comparison to wild-type enzyme, but the inhibitor potencies of alpha-oxo-beta-amino carboxylic ester, a thioamine and amino hydroxamic acid is identical for mutant and wild-type enzyme); E296N (decrease of inhibitor potency of bestatin in comparison to wild-type enzyme, but the inhibitor potencies of alpha-oxo-beta-amino carboxylic ester, a thioamine and amino hydroxamic acid is identical for mutant and wild-type enzyme); E296Q (decrease of inhibitor potency of bestatin in comparison to wild-type enzyme, but the inhibitor potencies of alpha-oxo-beta-amino carboxylic ester, a thioamine and amino hydroxamic acid is identical for mutant and wild-type enzyme)
Cloning: expression in Escherichia coli as a fusion protein with ten additional amino acids at the amino terminus
Application: medicine (the enzyme catalyses the hydrolysis of leukotriene A4 into the proinflammatory substance leukotriene B4)

Stromberg-Kull, F.; Haeggstrom, J.Z. Purification and characterization of leukotriene A4 hydrolase from Xenopus laevis oocytes (1998), FEBS Lett., 433, 219-222.
Organisms: Homo sapiens, Xenopus laevis
Reaction and mechanism: leukotriene A4 + H2O = leukotriene B4 (bifunctional enzyme acting as an epoxide hydrolase and also as an aminopeptidase) [Homo sapiens, Xenopus laevis]
Natural substrates and products: leukotriene A4 + H2O -> leukotriene B4 (biosynthesis of leukotriene B4) [Homo sapiens]
Substrates and products: leukotriene A4 + H2O -> leukotriene B4 [Homo sapiens, Xenopus laevis]; leukotriene A4 + H2O -> leukotriene B4 + (5S,12R)-dihydroxy-6,10-trans-8,14,cis-eicosatetraenoic acid (product: 90% leukotriene B4 and 10% (5S,12R)-dihydroxy-6,10-trans-8,14,cis-eicosatetraenoic acid) [Xenopus laevis]
Metals and ions: Zinc [Homo sapiens]; Zinc (0.8 mol zinc per mol enzyme) [Xenopus laevis]
KM: 0.0027 mM for leukotriene A4 (pH 8.0, 22°C) [Homo sapiens]; 0.02 mM for leukotriene A4 (pH 8.0, 22°C) [Xenopus laevis]
kcat: 1.5 s-1 for leukotriene A4 (pH 8.0, 22°C) [Homo sapiens]; 14 s-1 for leukotriene A4 (pH 8.0, 22°C) [Xenopus laevis]
Specific activity: 6.7 µmol/min/mg [Xenopus laevis]
Source tissue: oocyte [Xenopus laevis]
Subunits: x * 69000, SDS-PAGE [Xenopus laevis]
Molecular weight: 69000 Da (x * 69000, SDS-PAGE) [Xenopus laevis]
pH optimum: 8.5 [Xenopus laevis]
pI: 6.1 (isoelectric focusing and chromatofocusing) [Xenopus laevis]
Application: medicine (the enzyme catalyses the hydrolysis of leukotriene A4 into the proinflammatory substance leukotriene B4) [Homo sapiens]

Kull, F.; Ohlson, E.; Lind, B.; Haeggstrom, J.Z. Saccharomyces cerevisiae leukotriene A4 hydrolase: formation of leukotriene B4 and identification of catalytic residues (2001), Biochemistry, 40, 12695-12703.
Organisms: Homo sapiens, Saccharomyces cerevisiae
Reaction and mechanism: leukotriene A4 + H2O = leukotriene B4 (bifunctional enzyme acting as an epoxide hydrolase and also as an aminopeptidase) [Homo sapiens, Saccharomyces cerevisiae]
Natural substrates and products: leukotriene A4 + H2O -> leukotriene B4 (biosynthesis of leukotriene B4) [Homo sapiens]
Substrates and products: L-leucine-4-nitroanilide + H2O -> L-leucine + 4-nitroaniline [Saccharomyces cerevisiae]; leukotriene A4 + H2O -> leukotriene B4 [Homo sapiens]; leukotriene A4 + H2O -> (5S,6S)-dihydroxy-7,9-trans-11,14-cis-eicosatetraenoic acid + leukotriene B4 + (5S,12R)-dihydroxy-6,10-trans-8,14,cis-eicosatetraenoic acid (product: when large amounts of enzyme are incubated with leukotriene A4: 72% (5S,6S)-dihydroxy-7,9-trans-11,14-cis-eicosatetraenoic acid, 18% leukotriene B4 and 10% (5S,12R)-dihydroxy-6,10-trans-8,14,cis-eicosatetraenoic acid) [Saccharomyces cerevisiae]
Metals and ions: Zinc (three putative zinc-binding ligands: His340, His344 and Glu363, zinc atom is catalytic and also involved in the maintenance of the structural integrity of the enzyme) [Saccharomyces cerevisiae]; Zinc (zinc protein) [Homo sapiens, Saccharomyces cerevisiae]
Activators (+): leukotriene A4 (stimulates strong aminopeptidase activity via lipid binding site) [Saccharomyces cerevisiae]
Inhibitors (-): leukotriene A4 (inhibits epoxid hydrolase activity and stimulates peptidase activity) [Saccharomyces cerevisiae]; leukotriene A4 methyl ester [Homo sapiens]; leukotriene A4 methyl ester (no influence) [Saccharomyces cerevisiae]
KM: 0.06 mM for leukotriene A4 (pH 7.5, 22°C, 5S,6S-dihydroxy-7,9-trans-11,14-cis-eicosatetraenoic acid production) [Saccharomyces cerevisiae]; 2.1 mM for L-leucine-4-nitroanilide (pH 7.5, 22°C, enzyme stimulated by leukotriene A4) [Saccharomyces cerevisiae]
Variants: E341Q (101% hydrolase activity, 0.07% peptidase activity, in comparison to 100% hydrolase- and peptidase activity of wild-type enzyme) [Saccharomyces cerevisiae]; E363Q (2.1% hydrolase activity, 0.05% peptidase activity, in comparison to 100% hydrolase- and peptidase activity of wild-type enzyme) [Saccharomyces cerevisiae]; F424Y (39.5% hydrolase activity, 147% peptidase activity, in comparison to 100% hydrolase- and peptidase activity of wild-type enzyme) [Saccharomyces cerevisiae]; H340Q (1.5% hydrolase activity, 0.7% peptidase activity, in comparison to 100% hydrolase- and peptidase activity of wild-type enzyme) [Saccharomyces cerevisiae]; H344Q (1% hydrolase activity, 0.2% peptidase activity, in comparison to 100% hydrolase- and peptidase activity of wild-type enzyme) [Saccharomyces cerevisiae]; Y429F (16.4% hydrolase activity, 0.6% peptidase activity, in comparison to 100% hydrolase- and peptidase activity of wild-type enzyme) [Saccharomyces cerevisiae]
Cloning: expression in Escherichia coli and in Sf9 cells, using the baculovirus system [Saccharomyces cerevisiae]
Application: medicine (the enzyme catalyses the hydrolysis of leukotriene A4 into the proinflammatory substance leukotriene B4) [Homo sapiens]

Rudberg, P.C.; Tholander, F.; Thunnissen, M.M.; Haeggstrom, J.Z. Leukotriene A4 hydrolase/aminopeptidase. Glutamate 271 is a catalytic residue with specific roles in two distinct enzyme mechanisms (2002), J. Biol. Chem., 277, 1398-1404.
Organisms: Homo sapiens
Reaction and mechanism: leukotriene A4 + H2O = leukotriene B4 (mechanistic models, Glu271 is specifically required for the epoxid hydrolase activity and peptidase activity); leukotriene A4 + H2O = leukotriene B4 (bifunctional enzyme acting as an epoxide hydrolase and also as an aminopeptidase)
Natural substrates and products: leukotriene A4 + H2O -> leukotriene B4
KM: 0.006-0.028 mM for leukotriene A4 (pH 8.0, wild-type enzyme in comparison to mutant enzymes)
kcat: 0.21-0.47 s-1 for leukotriene A4 (pH 8.0, wild-type enzyme in comparison to mutant enzymes)
Variants: E271A (complete loss of the epoxide hydrolase and aminopeptidase activities); E271D (complete loss of the epoxide hydrolase and aminopeptidase activities); E271Q (complete loss of the epoxide hydrolase and aminopeptidase activities); G268A (epoxide hydrolase activity: 97% of Km of wild type enzyme, aminopeptidase activity: 73% of Km of wild type enzyme); G269A (epoxide hydrolase activity: 202% of Km of wild type enzyme, aminopeptidase activity: 66% of Km of wild type enzyme); M270L (epoxide hydrolase activity: 21% of Km of wild type enzyme, aminopeptidase activity: 189% of Km of wild type enzyme); N272A (epoxide hydrolase activity: 30% of Km of wild type enzyme, aminopeptidase activity: 221% of Km of wild type enzyme); Q136A (epoxide hydrolase activity: 67% of Km of wild type enzyme, aminopeptidase activity: 108% of Km of wild type enzyme); Q136L (epoxide hydrolase activity: 179% of Km of wild type enzyme); Q136N (epoxide hydrolase activity: 18% of Km of wild type enzyme, aminopeptidase activity: 24% of Km of wild type enzyme)
Crystal structure: wild-type enzyme and mutant E271Q
Application: medicine (the enzyme catalyses the hydrolysis of leukotriene A4 into the proinflammatory substance leukotriene B4)

Rudberg, P.C.; Tholander, F.; Thunnissen, M.M.; Samuelsson, B.; Haeggstrom, J.Z. Leukotriene A4 hydrolase: selective abrogation of leukotriene B4 formation by mutation of aspartic acid 375 (2002), Proc. Natl. Acad. Sci. USA, 99, 4215-4220.
Organisms: Caenorhabditis elegans, Drosophila melanogaster, Saccharomyces cerevisiae, Homo sapiens
Protein: LTA4H (P09960) [Homo sapiens]
Reaction and mechanism: leukotriene A4 + H2O = leukotriene B4 (Asp375 acts as a critical determinant for the stereoselective introduction of the 12R-hydroxyl group, possibly assisted by Gln134 and thus the biological activity of leukotriene B4) [Homo sapiens]; leukotriene A4 + H2O = leukotriene B4 (bifunctional enzyme acting as an epoxide hydrolase and also as an aminopeptidase) [Saccharomyces cerevisiae, Homo sapiens]
Natural substrates and products: leukotriene A4 + H2O -> leukotriene B4 (biosynthesis of leukotriene B4) [Homo sapiens]
Substrates and products: leukotriene A4 + H2O -> leukotriene B4 [Homo sapiens]
KM: 0.006-0.028 mM for leukotriene A4 (pH 8.0, wild-type enzyme in comparison to mutant enzymes) [Homo sapiens]
kcat: 0.21-0.47 s-1 for leukotriene A4 (pH 8.0, wild-type enzyme in comparison to mutant enzymes) [Homo sapiens]
Variants: D368N (epoxide hydrolase activity: 72% of Km of wild type enzyme, aminopeptidase activity: 107% of Km of wild type enzyme) [Homo sapiens]; D371N (epoxide hydrolase activity: 51% of Km of wild type enzyme, aminopeptidase activity: 77% of Km of wild type enzyme) [Homo sapiens]; D373N (epoxide hydrolase activity: 43% of Km of wild type enzyme, aminopeptidase activity: 101% of Km of wild type enzyme) [Homo sapiens]; D375A (near-complete loss of the epoxide hydrolase activity, aminopeptidase activity exhibits unsaturable enzyme kinetic) [Homo sapiens]; D375E (complete loss of the epoxide hydrolase activity, aminopeptidase activity: 152% of Km of wild type enzyme) [Homo sapiens]; D375N (complete loss of the epoxide hydrolase activity, aminopeptidase activity exhibits unsaturable enzyme kinetic) [Homo sapiens]; H139Q (epoxide hydrolase activity: 167% of Km of wild type enzyme, aminopeptidase activity: 359% of Km of wild type enzyme) [Homo sapiens]; Q134A (epoxide hydrolase activity exhibits unsaturable enzyme kinetics within the range observed, aminopeptidase activity: 157% of Km of wild type enzyme) [Homo sapiens]; Q134L (significantly increased epoxide hydrolase activity, aminopeptidase activity: 87% of Km of wild type enzyme) [Homo sapiens]; Q134N (epoxide hydrolase activity: 148% of Km of wild type enzyme, aminopeptidase activity: 108% of Km of wild type enzyme) [Homo sapiens]; Y267F (epoxide hydrolase activity: 58% of Km of wild type enzyme, aminopeptidase activity: 64% of Km of wild type enzyme) [Homo sapiens]
Crystal structure: wild-type enzyme and mutant D375N [Homo sapiens]
Cloning: wild-type and mutant enzymes expressed in Escherichia coli [Homo sapiens]
Purification: wild-type and mutant enzymes [Homo sapiens]
Application: medicine (the enzyme catalyses the hydrolysis of leukotriene A4 into the proinflammatory substance leukotriene B4) [Homo sapiens]

Andersson, B.; Kull, F.; Haeggstrom, J.Z.; Thunnissen, M.M. Crystallization and X-ray diffraction data analysis of leukotriene A4 hydrolase from Saccharomyces cerevisiae (2003), Acta Crystallogr. Sect. D, 59, 1093-1095.
Organisms: Homo sapiens, Saccharomyces cerevisiae

Thunnissen, M.M.G.M.; Nordlund, P.; Haeggstrom, J.Z. Crystal structure of human leukotriene A4 hydrolase, a bifunctional enzyme in inflammation (2001), Nat. Struct. Biol., 8, 131-135.
Organisms: Homo sapiens
Protein: LTA4H (P09960)
Natural substrates and products: leukotriene A4 + H2O -> leukotriene B4 (biosynthesis of leukotriene B4)
Substrates and products: leukotriene A4 + H2O -> leukotriene B4
Metals and ions: Zinc (zinc protein)
Crystal structure: crystal structure of enzyme complexed with bestatin
Application: medicine (the enzyme catalyses the hydrolysis of leukotriene A4 into the proinflammatory substance leukotriene B4)

Haeggstrom, J.Z.; Kull, F.; Rudberg, P.C.; Tholander, F.; Thunnissen, M.M. Leukotriene A4 hydrolase (2002), Prostaglandins, 68-69, 495-510.
Organisms: Cavia porcellus, Homo sapiens, Mus musculus, Rattus norvegicus, Saccharomyces cerevisiae, Xenopus laevis
Reaction and mechanism: leukotriene A4 + H2O = leukotriene B4 (His295, His299, Glu318, Glu271 are amino acids involved in metallic binding and epoxid hydrolase activity, additional Glu296 and Tyr383 are required for the aminopeptidase activity) [Cavia porcellus, Mus musculus, Homo sapiens, Rattus norvegicus]; leukotriene A4 + H2O = leukotriene B4 (mechanistic models, Glu271 is specifically required for the epoxid hydrolase activity and peptidase activity) [Cavia porcellus, Mus musculus, Homo sapiens, Rattus norvegicus, Saccharomyces cerevisiae]; leukotriene A4 + H2O = leukotriene B4 (bifunctional enzyme acting as an epoxide hydrolase and also as an aminopeptidase) [Cavia porcellus, Mus musculus, Homo sapiens, Rattus norvegicus, Saccharomyces cerevisiae, Xenopus laevis]
Natural substrates and products: leukotriene A4 + H2O -> leukotriene B4 (biosynthesis of leukotriene B4) [Homo sapiens, Rattus norvegicus]
Substrates and products: leukotriene A4 + H2O -> leukotriene B4 (model for the binding of leukotriene A4 to the active site) [Saccharomyces cerevisiae, Xenopus laevis]; leukotriene A4 + H2O -> leukotriene B4 (model for the binding of leukotriene A4 to the active site; product: mutants of Tyr378 are able to generate, not only leukotriene B4, but also (5S,12R)-dihydroxy-6,10-trans-8,14-cis-eicosatetraenoic acid, in a yield of about 20-30%) [Cavia porcellus, Mus musculus, Homo sapiens, Rattus norvegicus]; the aminopeptidase activity accepts a variety of substrates and certain arginyl di- and tri-peptides as well as p-nitroanilide derivates of Ala and Arg [Cavia porcellus, Mus musculus, Homo sapiens, Rattus norvegicus]
Metals and ions: Zinc (catalytic zinc site with the signature HEXXH-(X)18-E, three zinc binding ligands: His295, His299 and Glu318) [Cavia porcellus, Mus musculus, Homo sapiens, Rattus norvegicus]; Zinc (zinc content: 1 mol of zinc per mol of enzyme) [Mus musculus, Homo sapiens]; Zinc (zinc protein) [Cavia porcellus, Mus musculus, Homo sapiens, Saccharomyces cerevisiae, Xenopus laevis]
Activators (+): albumin (stimulates aminopeptidase activity) [Cavia porcellus, Mus musculus, Homo sapiens, Rattus norvegicus]; Br- (stimulates aminopeptidase activity) [Cavia porcellus, Mus musculus, Homo sapiens, Rattus norvegicus]; Cl- (stimulates aminopeptidase activity) [Cavia porcellus, Mus musculus, Homo sapiens, Rattus norvegicus]; leukotriene A4 [Saccharomyces cerevisiae]; SCN- (stimulates aminopeptidase activity) [Cavia porcellus, Mus musculus, Homo sapiens, Rattus norvegicus]
Inhibitors (-): 2-oxo-3-amino carboxylic esters [Cavia porcellus, Homo sapiens, Mus musculus, Rattus norvegicus, Saccharomyces cerevisiae]; 2-[4-[4-[2-[1-pyrrolidinyl]ethoxy]phenoxy]phenyl]-oxazole [Homo sapiens]; bestatin [Cavia porcellus, Homo sapiens, Mus musculus, Rattus norvegicus, Saccharomyces cerevisiae, Xenopus laevis]; captopril [Cavia porcellus, Homo sapiens, Mus musculus, Rattus norvegicus, Saccharomyces cerevisiae]; Kelatorphan [Cavia porcellus, Homo sapiens, Mus musculus, Rattus norvegicus, Saccharomyces cerevisiae]; leukotriene A4 [Cavia porcellus, Homo sapiens, Mus musculus, Rattus norvegicus]; methyl-N-[3-[4-(phenylmethyl)-phenoxy]propyl]-beta-alanine [Homo sapiens]; thioamine [Cavia porcellus, Homo sapiens, Mus musculus, Rattus norvegicus, Saccharomyces cerevisiae]
Crystal structure: crystal structure of enzyme complexed with bestatin [Homo sapiens]
Application: medicine (the product is a classical chemoattractant, triggers adherence and aggregation of leukocytes to the endothelium, modulates immune responses, participates in the host-defence against infections and is a mediator of PAF-induced lethal shock) [Cavia porcellus, Mus musculus, Homo sapiens, Rattus norvegicus]; medicine (the enzyme catalyses the hydrolysis of leukotriene A4 into the proinflammatory substance leukotriene B4) [Cavia porcellus, Mus musculus, Homo sapiens, Rattus norvegicus]

Jendraschak, E.; Kaminski, W.E.; Kiefl, R.; von Schacky, C. The human leukotriene A4 hydrolase gene is expressed in two alternatively spliced mRNA forms (1996), Biochem. J., 314, 733-737.
Organisms: Homo sapiens
Protein: LTA4H (P09960)
Natural substrates and products: leukotriene A4 + H2O -> leukotriene B4 (biosynthesis of leukotriene B4)
Substrates and products: leukotriene A4 + H2O -> leukotriene B4
Metals and ions: Zinc (the sequence that codes for the zinc-ion-binding motif is identical in the short-from and long-form enzyme mRNAs); Zinc (zinc protein)
Localisation: cytosol; the short- and long-form mRNA expression levels of selected number of cell types is analysed by quantitative RT-PCR
Molecular weight: 59000 Da (novel short-form mRNA)
pI: 5.24 (short-form enzyme); 5.76 (long-form enzyme)
Cloning: identification of two isoforms of the mRNA, short and long, by using a sequential reverse transcriptase (RT)-PCR mapping approach, both enzyme mRNAs are expressed in blood cells, endothelial cells, smooth muscle cells, fibroblasts and tumor cells

Thunnissen, M.M.; Andersson, B.; Samuelsson, B.; Wong, C.H.; Haeggstrom, J.Z. Crystal structures of leukotriene A4 hydrolase in complex with captopril and two competitive tight-binding inhibitors (2002), FASEB J., 16, 1648-1650.
Organisms: Homo sapiens
Natural substrates and products: leukotriene A4 + H2O -> leukotriene B4 (biosynthesis of leukotriene B4)
Substrates and products: leukotriene A4 + H2O -> leukotriene B4
Metals and ions: Zinc (zinc protein)
Inhibitors (-): captopril
Crystal structure: crystal structure of enzyme in complex with captopril, thioamine or hydroxamic acid

Menard, A.; Papini, E.; Mock, M.; Montecucco, C. The cytotoxic activity of Bacillus anthracis lethal factor is inhibited by leukotriene A4 hydrolase and metallopeptidase inhibitors (1996), Biochem. J., 320, 687-691.
Organisms: Homo sapiens
Reaction and mechanism: leukotriene A4 + H2O = leukotriene B4 (pathway); leukotriene A4 + H2O = leukotriene B4 (enzyme contains two partly overlapping active sites which influence each other); leukotriene A4 + H2O = leukotriene B4 (bifunctional enzyme acting as an epoxide hydrolase and also as an aminopeptidase)
Natural substrates and products: leukotriene A4 + H2O -> leukotriene B4 (biosynthesis of leukotriene B4)
Substrates and products: leukotriene A4 + H2O -> leukotriene B4
Inhibitors (-): some enzyme inhibitors also affect the cytotoxicity of the anthrax lethal factor on macrophage cell lines; omega-[(omega-arylalkyl)aryl]alkanoid acids
Application: medicine (the enzyme catalyses the hydrolysis of leukotriene A4 into the proinflammatory substance leukotriene B4)

Clamagirand, C.; Cadel, S.; Barre, N.; Cohen, P. Evidence for a leukotriene A4 hydrolase in Xenopus laevis skin exudate (1998), FEBS Lett., 433, 68-72.
Organisms: Xenopus laevis
Reaction and mechanism: leukotriene A4 + H2O = leukotriene B4 (bifunctional enzyme acting as an epoxide hydrolase and also as an aminopeptidase)
Metals and ions: Zinc (zinc protein)
Inhibitors (-): bestatin; not: PMSF, GEMSA, iodoacetamide; o-phenanthroline
Source tissue: skin (exudate)
Subunits: x * 70000, SDS-PAGE
Molecular weight: 70000 Da (x * 70000, SDS-PAGE)

Chen, X.; Li, N.; Wang, S.; Wu, N.; Hong, J.; Jiao, X.; Krasna, M.J.; Beer, D.G.; Yang, C.S. Leukotriene A4 hydrolase in rat and human esophageal adenocarcinomas and inhibitory effects of bestatin (2003), J. Natl. Cancer Inst., 95, 1053-1061.
Organisms: Homo sapiens, Rattus norvegicus
Protein: Lta4h (P30349) [Rattus norvegicus]
Natural substrates and products: leukotriene A4 + H2O -> leukotriene B4 (biosynthesis of leukotriene B4) [Homo sapiens, Rattus norvegicus]
Substrates and products: leukotriene A4 + H2O -> leukotriene B4 [Homo sapiens, Rattus norvegicus]
Inhibitors (-): bestatin [Homo sapiens]; bestatin (bestatin inhibits leukotriene B4 biosynthesis in the esophageal tissues) [Rattus norvegicus]
Source tissue: adipocyte [Homo sapiens]; endothelial cell [Homo sapiens]; epithelium (esophageal and duodenal) [Homo sapiens, Rattus norvegicus]; esophagus (basal cells) [Homo sapiens, Rattus norvegicus]; fibroblast [Homo sapiens]; liver [Homo sapiens]; esophageal adenocarcinoma tumor [Homo sapiens, Rattus norvegicus]; enzyme is higher in columnar-lined esophagus, dysplastic, and total esophageal adenocarcinoma tissues than in basal cells of esophageal epithelium, however enzyme is expressed in the parabasal cells of esophageal squamous epithelium, enzyme is also overexpressed in other cancers, including colon and lung cancers [Homo sapiens]; esophageal aquamous epithelial cells do not express enzyme, even in the presence of reflux esophagitis [Rattus norvegicus]; muscle [Homo sapiens]; neuron [Homo sapiens]
Application: medicine (enzyme overexpression appears to be an early event in esophageal adenocarcinogenesis and is a potential target for the chemoprevention of esophageal adenocarcinogenesis) [Homo sapiens, Rattus norvegicus]; medicine (the enzyme catalyses the hydrolysis of leukotriene A4 into the proinflammatory substance leukotriene B4) [Homo sapiens, Rattus norvegicus]

Rybina, I.V.; Feinmark, S.J. Alteration of human leukotriene A4 hydrolase activity after site-directed mutagenesis: serine-415 is a regulatory residue (1999), Biochim. Biophys. Acta, 1438, 199-203.
Organisms: Homo sapiens
Reaction and mechanism: leukotriene A4 + H2O = leukotriene B4 (enzyme contains two partly overlapping active sites which influence each other); leukotriene A4 + H2O = leukotriene B4 (Ser415 plays a key role in regulating epoxid hydrolase activity); leukotriene A4 + H2O = leukotriene B4 (bifunctional enzyme acting as an epoxide hydrolase and also as an aminopeptidase)
Natural substrates and products: leukotriene A4 + H2O -> leukotriene B4 (biosynthesis of leukotriene B4)
Substrates and products: leukotriene A4 + H2O -> leukotriene B4
Source tissue: epithelium (inactive form of enzyme)
Variants: S415D (significantly reduced epoxide hydrolase activity, little effect on aminopeptidase activity); S415E (significantly reduced epoxide hydrolase activity, little effect on aminopeptidase activity); S415Q (no effect on enzyme activity); S415T (little effect on enzyme activity)
Subunits: x * 69000, SDS-PAGE, mutant enzymes
Molecular weight: 69000 Da (x * 69000, SDS-PAGE, mutant enzymes)
Cloning: wild-type and mutant enzymes expressed in Escherichia coli
Application: medicine (the lipid metabolic activity of enzyme plays a central role in the control of polymorphonuclear leukocyte function and in the development of inflammation, the regulation of enzyme presents a novel potential target for anti-inflammatory therapy); medicine (the enzyme catalyses the hydrolysis of leukotriene A4 into the proinflammatory substance leukotriene B4)

Orning, L.; Fitzpatrick, F.A. Modification of leukotriene A4 hydrolase/aminopeptidase by sulfhydryl-blocking reagents: Differential effects on dual enzyme activities by methyl-methane thiosulfonate (1999), Arch. Biochem. Biophys., 368, 131-138.
Organisms: Homo sapiens
Reaction and mechanism: leukotriene A4 + H2O = leukotriene B4 (the aminopeptidase activity is dependent upon an unmodified cysteine residue, by modifying this cysteine with a small CH3S group it is possible to separate the two enzymatic activities, the aminopeptidase activity and epoxid hydrolase activity, from each other); leukotriene A4 + H2O = leukotriene B4 (enzyme contains two partly overlapping active sites which influence each other); leukotriene A4 + H2O = leukotriene B4 (bifunctional enzyme acting as an epoxide hydrolase and also as an aminopeptidase)
Natural substrates and products: leukotriene A4 + H2O -> leukotriene B4 (biosynthesis of leukotriene B4)
Substrates and products: leukotriene A4 + H2O -> leukotriene B4
Metals and ions: Zinc (zinc protein)
Activators (+): albumin; Cl-
Inhibitors (-): leukotriene A4 (pre-treatment of enzyme by methyl-methane thiosulfonate does not protect against suicide inactivation by leukotriene A4); methyl-methane thiosulfonate (inhibits aminopeptidase activity and NaCl stimulates this inactivation, beta-mercaptoethanol reactivates this inactivation, bestatin protects inactivation, little effect on epoxid hydrolase activity); N-ethylmaleimide (weak); p-hydroxymercuribenzoate (bestatin protects inactivation)
Source tissue: lung

Minami, M.; Mutoh, H.; Ohishi, N.; Honda, Z.i.; Bito, H.; Shimizu, T. Amino-acid sequence and tissue distribution of guinea-pig leukotriene A4 hydrolase (1995), Gene, 161, 249-251.
Organisms: Cavia porcellus
Protein: LTA4H (P19602)
Natural substrates and products: leukotriene A4 + H2O -> leukotriene B4 (biosynthesis of leukotriene B4)
Substrates and products: leukotriene A4 + H2O -> leukotriene B4
Source tissue: mRNA is distributed in liver, brain, lung, heart, kidney, and highly expressed in the intestine and spleen
Subunits: x * 68758, calculated from amino acid sequence
Molecular weight: 68758 Da (x * 68758, calculated from amino acid sequence)
Cloning: mRNA is distributed in liver, brain, lung, heart, kidney, and highly expressed in the intestine and spleen
Application: medicine (the enzyme catalyses the hydrolysis of leukotriene A4 into the proinflammatory substance leukotriene B4)

Brock, T.G.; Maydanski, E.; McNish, R.W.; Peters-Golden, M. Co-localization of leukotriene A4 hydrolase with 5-lipoxygenase in nuclei of alveolar macrophages and rat basophilic leukemia cells but not neutrophils (2001), J. Biol. Chem., 276, 35071-35077.
Organisms: Rattus norvegicus
Natural substrates and products: leukotriene A4 + H2O -> leukotriene B4 (biosynthesis of leukotriene B4)
Substrates and products: leukotriene A4 + H2O -> leukotriene B4
Localisation: cytoplasm; cytosol; the subcellular distribution is cellspecific; nucleoplasm; nucleus; soluble
Source tissue: lung; macrophage (alveolar macrophage); neutrophil; RBL-1 cell
Application: medicine (the enzyme catalyses the hydrolysis of leukotriene A4 into the proinflammatory substance leukotriene B4)

Albrecht, S.; Defoin, A.; Salomon, E.; Tarnus, C.; Wetterholm, A.; Haeggstroem, J.Z. Synthesis and structure activity relationships of novel non-peptidic metallo-aminopeptidase inhibitors (2006), Bioorg. Med. Chem., 14, 7241-7257.
Organisms: Homo sapiens
Protein: recombinant
Substrates and products: Ala-4-nitroanilide + H2O -> Ala + 4-nitroaniline
Inhibitors (-): 3-amino-3,4-dihydro-1H-naphthalen-2-one O-(2-phenylethyl)oxime; 3-amino-3,4-dihydro-1H-naphthalen-2-one O-(3-phenylpropyl)oxime; 3-amino-3,4-dihydro-1H-naphthalen-2-one O-(4-phenylbutyl)oxime; 3-amino-3,4-dihydro-1H-naphthalen-2-one O-(5-phenylpentyl)oxime; bestatin
Ki: 0.006 mM for 3-amino-3,4-dihydro-1H-naphthalen-2-one O-(3-phenylpropyl)oxime; 0.008 mM for 3-amino-3,4-dihydro-1H-naphthalen-2-one O-(4-phenylbutyl)oxime; 0.03 mM for 3-amino-3,4-dihydro-1H-naphthalen-2-one O-(5-phenylpentyl)oxime
IC50: 0.0005 mM for bestatin; 0.5 mM for 3-amino-3,4-dihydro-1H-naphthalen-2-one O-(2-phenylethyl)oxime
Names used: LTA4H

Jame, A.J.; Lackie, P.M.; Cazaly, A.M.; Sayers, I.; Penrose, J.F.; Holgate, S.T.; Sampson, A.P. Human bronchial epithelial cells express an active and inducible biosynthetic pathway for leukotrienes B4 and C4 (2007), Clin. Exp. Allergy, 37, 880-892.
Organisms: Homo sapiens
Natural substrates and products: (7E,9E,11Z,14Z)-(5S,6S)-5,6-epoxyicosa-7,9,11,14-tetraenoate + H2O -> (6Z,8E,10E,14Z)-(5S,12R)-5,12-dihydroxyicosa-6,8,10,14-tetraenoate
Source tissue: 16HBE14o cell; bronchial epithelial cell (HBEC); eosinophil (used as control for the expression of 5-LO pathway enzymes); HeLa cell (used as control for the expression of 5-LO pathway enzymes); KU-812F cell (used as control for the expression of 5-LO pathway enzymes); leukocyte (used as control for the expression of 5-LO pathway enzymes)
Molecular weight: 68000 Da (determinend by SDS-PAGE and Western Blot analysis)
Names used: leukotriene-A4 hydrolase